Reaction: H(+) [side 1] + ADP [side 1] + 3'-hydroxy-iso-delta-4',5'-hydroxy acid form of lovastatin [side 2] + phosphate [side 1] = ATP [side 1] + 3'-hydroxy-iso-delta-4',5'-hydroxy acid form of lovastatin [side 1] + H2O [side 1]
Mass and charge balanced. Transport between compartments.

The same reaction in each source database:
- BiGG: ADP C10H12N5O10P2 [cytosol] + H+ [cytosol] + Phosphate [cytosol] + 3'-hydroxy-iso-delta-4',5'-hydroxy acid form of lovastatin [extracellular] = ATP C10H12N5O13P3 [cytosol] + H2O H2O [cytosol] + 3'-hydroxy-iso-delta-4',5'-hydroxy acid form of lovastatin [cytosol]
- VMH: Water [cytosol] + ATP [cytosol] + 3-hydroxy-iso-delta-4,5-hydroxy acid form of lovastatin [cytosol] => h [cytosol] + ADP [cytosol] + hydrogenphosphate [cytosol] + 3-hydroxy-iso-delta-4,5-hydroxy acid form of lovastatin [extracellular]

Names: Release of 3-hydroxy-iso-delta-4,5-hydroxy acid form of lovastatin into bile

Source identifiers: BiGG ISOLVSTtbc, VMH ISOLVSTtbc
MetaNetX MNXR159015
